Pathway figure: The AMPL/mTOR signaling pathway in TNBC Tumor growth and progression
Paper: Therapeutic innovations in triple negative breast cancer: integrating molecular targeting and monoclonal antibody strategies. Prince Ahad Mir, et al. Front Oncol. 2025;15(NA). PMC12504885, F3
Possible Homo sapiens genes, matched automatically to the figure's text: ULK1, EGFR, SRC, STAT3

Caption: Schematic illustration of the AMPL/mTOR signaling pathway in TNBC Tumor growth and progression. mTORC1 comprises mTOR, mammalian lethal with sec-13 protein 8 (mLST8), and regulatory-associated protein of mammalian target of rapamycin (RAPTOR). mTORC1 is activated by growth factors, nutrients (amino acids), and cellular energy. mTORC2 consists of mTOR, mLST8, mammalian stress activated map kinase-interacting protein 1 (mSIN1) and rapamycin-insensitive companion of mTOR (RICTOR) and is activated by growth factors (62)
